MACC1 (Homo sapiens): relations recorded in Comparative Toxicogenomics Database
This database curates links between chemicals and genes. Its gene-to-gene pairs are inferred by rule, often only because both genes are linked to the same chemical, so the cited papers may not show a direct effect.

MACC1 controls expression of S100A4.
MACC1 has its expression controlled by NOG [PMID 27188386]; TGFB1 [PMID 30165855].
MACC1 is affected by 17beta-estradiol [PMID 21185374, 30165855]; 2,2',5,5'-tetrachlorobiphenyl [PMID 36804509]; CGP 52608 [PMID 28238834]; S-(1,2-dichlorovinyl)-L-cysteine [PMID 35811015]; all-trans-retinoic acid [PMID 33167477]; belinostat [PMID 26272509, 27188386]; benzo[a]pyrene [PMID 27901495]; bisphenol A [PMID 31601247]; carbamazepine [PMID 25979313]; cylindrospermopsin [PMID 24921660]; dorsomorphin [PMID 27188386]; entinostat [PMID 26272509, 27188386]; formaldehyde [PMID 23649840, 27905399]; fulvestrant [PMID 31601247]; lipopolysaccharide [PMID 35811015]; mercury dibromide [PMID 26272509, 27188386]; methyl methanesulfonate [PMID 23649840]; methylmercury chloride [PMID 28001369]; niclosamide [PMID 36008464]; p-chloromercuribenzoic acid [PMID 26272509, 27188386]; panobinostat [PMID 26272509, 27188386]; parecoxib [PMID 35917206]; phenylmercury acetate [PMID 26272509, 27188386]; silicon dioxide [PMID 23806026]; trichostatin A [PMID 24935251, 26272509, 27188386].
MACC1 is affected by valproic acid [PMID 23179753, 24383497, 24935251, 25979313, 26272509, 27188386 and 2 more].
MACC1 is in a complex with RORA.